MNXR169066: 1,2-diacylglycerol 3-alpha-glucosyltransferase

Reaction: UDP (MNXM1102128) + H(+) (MNXM1) + a 1,2-diacyl-3-O-(alpha-D-glucopyranosyl)-sn-glycerol (MNXM738736) = a 1,2-diacyl-sn-glycerol (MNXM1108364) + UDP-alpha-D-glucose (MNXM1364019)
Mass and charge balanced.
Compounds:
- UDP (MNXM1102128; chebi:58223), C9H11N2O12P2, charge -3, SMILES O=C1C=CN([C@@H]2O[C@H](COP(=O)([O-])OP(=O)([O-])[O-])[C@@H](O)[C@H]2O)C(=O)N1
- H(+) (MNXM1; mnx:PROTON), H, charge 1, SMILES [H+]
- a 1,2-diacyl-3-O-(alpha-D-glucopyranosyl)-sn-glycerol (MNXM738736; chebi:17670), C11H16O10*2, charge 0, SMILES [*]C(=O)OC[C@H](CO[C@H]1O[C@H](CO)[C@@H](O)[C@H](O)[C@H]1O)OC([*])=O
- a 1,2-diacyl-sn-glycerol (MNXM1108364; chebi:17815), C5H6O5*2, charge 0, SMILES [*]C(=O)OC[C@H](CO)OC([*])=O
- UDP-alpha-D-glucose (MNXM1364019; chebi:58885), C15H22N2O17P2, charge -2, SMILES O=C1C=CN([C@@H]2O[C@H](COP(=O)([O-])OP(=O)([O-])O[C@H]3O[C@H](CO)[C@@H](O)[C@H](O)[C@H]3O)[C@@H](O)[C@H]2O)C(=O)N1
EC numbers: 2.4.1.337 (1,2-diacylglycerol 3-alpha-glucosyltransferase)

The same reaction in each source database:
- Rhea 47612: a 1,2-diacyl-sn-glycerol + UDP-alpha-D-glucose = a 1,2-diacyl-3-O-(alpha-D-glucopyranosyl)-sn-glycerol + UDP + H(+)
